SBML model, repository ahmohamed/NetPathMiner: Metabolism of porphyrins

Organism: Homo sapiens
Annotated as: Reactome REACT_9431

Porphyrins are heterocyclic macrocycles, consisting of four pyrrole subunits (tetrapyrrole) linked by four methine (=CH) bridges. The extensive conjugated porphyrin macrocycle is chromatic and the name itself, porphyrin, is derived from the Greek word for purple. The aromatic character of porphyrins can be seen by NMR spectroscopy.Porphyrins readily combine with metals by coordinating them in the central cavity. Iron (heme) and magnesium (chlorophyll) are two well known examples although zinc, copper, nickel and cobalt form other known metalcontaining phorphyrins. A porphyrin which has no metal in the cavity is called a free base.Some ironcontaining porphyrins are called hemes (hemecontaining proteins or hemoproteins) and these are found extensively in nature ie. hemoglobin. Hemoglobin is quantitatively the most important hemoprotein. The hemoglobin iron is the transfer site of oxygen and carries it in the blood all round the body for cell respiration. Other examples are cytochromes present in mitochondria and endoplasmic reticulum which takes part in electron transfer events, catalase and peroxidase whic protect the body against the oxidant hydrogen peroxide and tryptophan oxygenase which is present in intermediary metabolism. Hemoproteins are synthesized in all mammalian cells and the major sites are erythropoietic tissue and the liver.The processes by which heme is synthesized, transported, and metabolized are a critical part of human iron metabolism (Severance and Hamze 2009); here the core processes of heme biosynthesis and catabolism have been annotated.

Compartments: cytosol GO:0005829; endoplasmic reticulum membrane GO:0005789; mitochondrial matrix GO:0005759; endoplasmic reticulum lumen GO:0005788; mitochondrial intermembrane space GO:0005758

Species
- heme [cytosol] [cytosol]: symbol species_71185; Reactome REACT_2784; KEGG C00032; CHEBI:17627. Derived from a Reactome SimpleEntity. This is a small compound.
- NADPH [cytosol] [cytosol]: symbol species_29364; Reactome REACT_2991; KEGG C00005; CHEBI:16474. Derived from a Reactome SimpleEntity. This is a small compound.
- O2 [cytosol] [cytosol]: symbol species_29368; CHEBI:15379; KEGG C00007; Reactome REACT_5251. Derived from a Reactome SimpleEntity. This is a small compound.
- NADP+ [cytosol] [cytosol]: symbol species_29366; Reactome REACT_4609; KEGG C00006; CHEBI:18009. Derived from a Reactome SimpleEntity. This is a small compound.
- H2O [cytosol] [cytosol]: symbol species_29356; CHEBI:15377; Reactome REACT_3683; KEGG C00001. Derived from a Reactome SimpleEntity. This is a small compound.
- Fe2+ [cytosol] [cytosol]: symbol species_71067; KEGG C00023; Reactome REACT_3428; CHEBI:18248. Derived from a Reactome SimpleEntity. This is a small compound.
- CO [cytosol] [cytosol]: symbol species_189385; CHEBI:17245; KEGG C00237; Reactome REACT_22859. Derived from a Reactome SimpleEntity. This is a small compound.
- BV [cytosol] [cytosol]: symbol species_189396; Reactome REACT_22969; CHEBI:17033; KEGG C00500. Derived from a Reactome SimpleEntity. This is a small compound.
- HMOX1/2 [endoplasmic reticulum membrane] [endoplasmic reticulum membrane]: symbol species_189382; Reactome REACT_22577; UniProt P09601 HMOX1; UniProt P30519 HMOX2. Derived from a Reactome DefinedSet. This is a list of alternative entities, any of which can perform the given function.
- URO3 [cytosol] [cytosol]: symbol species_189407; CHEBI:15437; Reactome REACT_9722; KEGG C01051. Derived from a Reactome SimpleEntity. This is a small compound.
- COPRO3 [cytosol] [cytosol]: symbol species_189455; CHEBI:15439; KEGG C03263; Reactome REACT_9699. Derived from a Reactome SimpleEntity. This is a small compound.
- CO2 [cytosol] [cytosol]: symbol species_113528; Reactome REACT_2373; CHEBI:16526; KEGG C00011. Derived from a Reactome SimpleEntity. This is a small compound.
- UROD homodimer [cytosol] [cytosol]: symbol species_189454; Reactome REACT_9830; UniProt P06132 UROD. Derived from a Reactome Complex. Here is Reactomes nested structure for this complex: (P06132,P06132)
- SUCC-CoA [mitochondrial matrix] [mitochondrial matrix]: symbol species_70958; Reactome REACT_2852; KEGG C00091; CHEBI:15380. Derived from a Reactome SimpleEntity. This is a small compound.
- Gly [mitochondrial matrix] [mitochondrial matrix]: symbol species_159549; CHEBI:15428; Reactome REACT_7329; KEGG C00037. Derived from a Reactome SimpleEntity. This is a small compound.
- dALA [mitochondrial matrix] [mitochondrial matrix]: symbol species_189466; CHEBI:17549; KEGG C00430; Reactome REACT_9638. Derived from a Reactome SimpleEntity. This is a small compound.
- CoA-SH [mitochondrial matrix] [mitochondrial matrix]: symbol species_29374; Reactome REACT_3654; KEGG C00010; CHEBI:15346. Derived from a Reactome SimpleEntity. This is a small compound.
- CO2 [mitochondrial matrix] [mitochondrial matrix]: symbol species_29376; CHEBI:16526; Reactome REACT_2572; KEGG C00011. Derived from a Reactome SimpleEntity. This is a small compound.
- ALAS homodimer [mitochondrial matrix] [mitochondrial matrix]: symbol species_189429; Reactome REACT_9546; UniProt P22557 ALAS2; UniProt P13196 ALAS1. Derived from a Reactome DefinedSet. This is a list of alternative entities, any of which can perform the given function.
- BMG [endoplasmic reticulum lumen] [endoplasmic reticulum lumen]: symbol species_159160; KEGG C03374; Reactome REACT_23365; CHEBI:16427. Derived from a Reactome SimpleEntity. This is a small compound.
- UDP-GCU [endoplasmic reticulum lumen] [endoplasmic reticulum lumen]: symbol species_174384; Reactome REACT_7695; KEGG C00167; CHEBI:17200. Derived from a Reactome SimpleEntity. This is a small compound.
- BDG [endoplasmic reticulum lumen] [endoplasmic reticulum lumen]: symbol species_159149; CHEBI:18392; KEGG C05787; Reactome REACT_22897. Derived from a Reactome SimpleEntity. This is a small compound.
- UDP [endoplasmic reticulum lumen] [endoplasmic reticulum lumen]: symbol species_158602; Reactome REACT_5807; KEGG C00015; CHEBI:17659. Derived from a Reactome SimpleEntity. This is a small compound.
- Tetrameric UGT1A1 [endoplasmic reticulum membrane] [endoplasmic reticulum membrane]: symbol species_159191; Reactome REACT_22998; UniProt P22309 UGT1A1. Derived from a Reactome Complex. Here is Reactomes nested structure for this complex: (P22309,P22309,P22309,P22309)
- PBG [cytosol] [cytosol]: symbol species_189464; Reactome REACT_9816; CHEBI:17381; KEGG C00931. Derived from a Reactome SimpleEntity. This is a small compound.
- HMBL [cytosol] [cytosol]: symbol species_189449; Reactome REACT_9601; KEGG C01024; CHEBI:16645. Derived from a Reactome SimpleEntity. This is a small compound.
- NH3 [cytosol] [cytosol]: symbol species_29382; KEGG C00014; CHEBI:16134; Reactome REACT_3820. Derived from a Reactome SimpleEntity. This is a small compound.
- Porphobilinogen deaminase (dipyrromethane cofactor) [cytosol] [cytosol]: symbol species_189426; Reactome REACT_9578; UniProt P08397 HMBS; CHEBI:36319. Derived from a Reactome Complex. Here is Reactomes nested structure for this complex: (36319,P08397)
- URO1 [cytosol] [cytosol]: symbol species_190157; CHEBI:28766; Reactome REACT_9880. Derived from a Reactome SimpleEntity. This is a small compound.
- COPRO1 [cytosol] [cytosol]: symbol species_190128; Reactome REACT_9818; CHEBI:28607. Derived from a Reactome SimpleEntity. This is a small compound.
- dALA [cytosol] [cytosol]: symbol species_189489; Reactome REACT_9717; CHEBI:17549; KEGG C00430. Derived from a Reactome SimpleEntity. This is a small compound.
- ALAD homooctamer (Zinc cofactor) [cytosol] [cytosol]: symbol species_189400; Reactome REACT_9587; UniProt P13716 ALAD; CHEBI:29105; KEGG C00038. Derived from a Reactome Complex. Here is Reactomes nested structure for this complex: (29105,29105,29105,29105,29105,29105,29105,29105,P13716,P13716,P13716,P13716,P13716,P13716,P13716,P13716)
- BIL [cytosol] [cytosol]: symbol species_189386; CHEBI:16990; KEGG C00486; Reactome REACT_22822. Derived from a Reactome SimpleEntity. This is a small compound.
- BIL [endoplasmic reticulum lumen] [endoplasmic reticulum lumen]: symbol species_159151; CHEBI:16990; KEGG C00486; Reactome REACT_22619. Derived from a Reactome SimpleEntity. This is a small compound.
- PRIN9 [mitochondrial intermembrane space] [mitochondrial intermembrane space]: symbol species_189463; Reactome REACT_9585; KEGG C02191; CHEBI:15430. Derived from a Reactome SimpleEntity. This is a small compound.
- PRIN9 [mitochondrial matrix] [mitochondrial matrix]: symbol species_189487; KEGG C02191; CHEBI:15430; Reactome REACT_9665. Derived from a Reactome SimpleEntity. This is a small compound.
- UROS [cytosol] [cytosol]: symbol species_189430; UniProt P10746 UROS; Reactome REACT_9767. Derived from a Reactome EntityWithAccessionedSequence. This is a protein.
- Pb2+ [cytosol] [cytosol]: symbol species_190173; Reactome REACT_9737; CHEBI:27889. Derived from a Reactome SimpleEntity. This is a small compound.
- ALAD homooctamer (Pb and Zn bound) [cytosol] [cytosol]: symbol species_190145; Reactome REACT_9852; UniProt P13716 ALAD; CHEBI:29105; CHEBI:27889; KEGG C00038. Derived from a Reactome Complex. Here is Reactomes nested structure for this complex: (29105,29105,29105,29105,27889,27889,27889,27889,P13716,P13716,P13716,P13716,P13716,P13716,P13716,P13716)
- Zn2+ [cytosol] [cytosol]: symbol species_29426; Reactome REACT_3201; CHEBI:29105; KEGG C00038. Derived from a Reactome SimpleEntity. This is a small compound.
- UGT1A1 [endoplasmic reticulum membrane] [endoplasmic reticulum membrane]: symbol species_159156; UniProt P22309 UGT1A1; Reactome REACT_7010. Derived from a Reactome EntityWithAccessionedSequence. This is a protein.
- COPRO3 [mitochondrial intermembrane space] [mitochondrial intermembrane space]: symbol species_189411; CHEBI:15439; Reactome REACT_9897; KEGG C03263. Derived from a Reactome SimpleEntity. This is a small compound.
- O2 [mitochondrial intermembrane space] [mitochondrial intermembrane space]: symbol species_189461; CHEBI:15379; Reactome REACT_9648; KEGG C00007. Derived from a Reactome SimpleEntity. This is a small compound.
- PPGEN9 [mitochondrial intermembrane space] [mitochondrial intermembrane space]: symbol species_189478; Reactome REACT_9886; CHEBI:15435. Derived from a Reactome SimpleEntity. This is a small compound.
- H2O2 [mitochondrial intermembrane space] [mitochondrial intermembrane space]: symbol species_189481; CHEBI:16240; Reactome REACT_9751; KEGG C00027. Derived from a Reactome SimpleEntity. This is a small compound.
- CO2 [mitochondrial intermembrane space] [mitochondrial intermembrane space]: symbol species_189480; Reactome REACT_9640; CHEBI:16526; KEGG C00011. Derived from a Reactome SimpleEntity. This is a small compound.
- CPO homodimer [mitochondrial intermembrane space] [mitochondrial intermembrane space]: symbol species_189485; Reactome REACT_9811; UniProt P36551 CPOX. Derived from a Reactome Complex. Here is Reactomes nested structure for this complex: (P36551,P36551)
- PPO homodimer (FAD cofactor) [mitochondrial intermembrane space] [mitochondrial intermembrane space]: symbol species_189469; Reactome REACT_9681; UniProt P50336 PPOX; KEGG C00016; CHEBI:16238. Derived from a Reactome Complex. Here is Reactomes nested structure for this complex: (P50336,P50336,16238)
- Fe2+ [mitochondrial matrix] [mitochondrial matrix]: symbol species_113531; KEGG C00023; Reactome REACT_4623; CHEBI:18248. Derived from a Reactome SimpleEntity. This is a small compound.
- heme [mitochondrial matrix] [mitochondrial matrix]: symbol species_189444; KEGG C00032; Reactome REACT_9617; CHEBI:17627. Derived from a Reactome SimpleEntity. This is a small compound.
- H+ [mitochondrial matrix] [mitochondrial matrix]: symbol species_113529; CHEBI:15378; Reactome REACT_5847; KEGG C00080. Derived from a Reactome SimpleEntity. This is a small compound.
- FECH homodimer (2Fe-2S cluster) [mitochondrial matrix] [mitochondrial matrix]: symbol species_189402; Reactome REACT_9592; UniProt P22830 FECH. Derived from a Reactome Complex. Reactome uses a nested structure for complexes, which cannot be fully represented in SBML.
- Biliverdin reductase [cytosol] [cytosol]: symbol species_189387; Reactome REACT_22833; UniProt P30043 BLVRB; UniProt P53004 BLVRA; CHEBI:29105; KEGG C00038. Derived from a Reactome DefinedSet. This is a list of alternative entities, any of which can perform the given function.

Reactions
1. The heme ring is cleaved by heme oxygenase: heme [cytosol] [cytosol] + 3 NADPH [cytosol] [cytosol] + 3 O2 [cytosol] [cytosol] => 3 NADP+ [cytosol] [cytosol] + 3 H2O [cytosol] [cytosol] + Fe2+ [cytosol] [cytosol] + CO [cytosol] [cytosol] + BV [cytosol] [cytosol]
   catalyst: HMOX1/2 [endoplasmic reticulum membrane] [endoplasmic reticulum membrane]
   Reactome REACT_22100, GO:0004392
   Heme oxygenase (HO) cleaves the heme ring at the alphamethene bridge to form bilverdin. This reaction forms the only endogenous source of carbon monoxide. HO1 is inducible and is thought to have an antioxidant role as it's activated in virtually all cell types and by many types of "oxidative stress" (Poss and Tonegawa, 1997). HO2 is noninducible.
2. UROD decarboxylates URO3 to COPRO3: URO3 [cytosol] [cytosol] => COPRO3 [cytosol] [cytosol] + 4 CO2 [cytosol] [cytosol]
   catalyst: UROD homodimer [cytosol] [cytosol]
   Reactome REACT_9422, GO:0004853, PMID 8644733, PMID 6822570
   Cytosolic uroporphyrinogen decarboxylase (UROD) catalyzes the sequntial removal of four carboxylic groups from the acetic acid side chains of uroporphyrinogen III (URO3) to form coproporphyrinogen III (COPRO3) (de Verneuil et al. 1983). Human UROD is a dimer (Whitby et al. 1998). Heterogenous and homogenous deficiencies of UROD are associated with porphyria cutanea tarda and hepatoerythropoietic porphyria respectively in vivo (MoranJiminez et al. 1996).
3. ALAS condenses SUCC-CoA and Gly to form dALA: SUCC-CoA [mitochondrial matrix] [mitochondrial matrix] + Gly [mitochondrial matrix] [mitochondrial matrix] => dALA [mitochondrial matrix] [mitochondrial matrix] + CoA-SH [mitochondrial matrix] [mitochondrial matrix] + CO2 [mitochondrial matrix] [mitochondrial matrix]
   catalyst: ALAS homodimer [mitochondrial matrix] [mitochondrial matrix]
   GO:0003870, Reactome REACT_9463, PMID 1939222, PMID 16121195
   The committed step for porphyrin synthesis is the formation of 5aminolevulinate (ALA) by condensation of glycine (from the general amino acid pool) and succinylCoA (from the TCA cycle), in the mitochondrial matrix. The reaction is catalyzed by two different ALA synthases, one expressed ubiquitously (ALAS1) and the other only expressed in erythroid precursors (ALAS2). Both enzymes are expressed as homodimers and require pyridoxal 5phosphate as a cofactor.No diseasecausing mutations of ALAS1 have been recognised in humans. Mutations in ALAS2 cause Xlinked sideroblastic anaemia (XLSA), characterised by a microcytic hypochromic anaemia.
4. bilirubin monoglucuronide + UDP-glucuronic acid => bilirubin diglucuronide + UDP: BMG [endoplasmic reticulum lumen] [endoplasmic reticulum lumen] + UDP-GCU [endoplasmic reticulum lumen] [endoplasmic reticulum lumen] => BDG [endoplasmic reticulum lumen] [endoplasmic reticulum lumen] + UDP [endoplasmic reticulum lumen] [endoplasmic reticulum lumen]
   catalyst: Tetrameric UGT1A1 [endoplasmic reticulum membrane] [endoplasmic reticulum membrane]
   Reactome REACT_22319, GO:0015020, PMID 4639028, PMID 3082969, PMID 6796486, PMID 6654901
   The principal conjugate of bilirubin in bile is bilirubin diglucuronide. The monmeric form of UGT1A1 (Bilirubin UDPglucuronyltransferase) only conjugates the first step of bilirubin conjugation to form the monoglucuronide. A tetrameric form of UGT1A1 can convert bilirubin to both the monoglucuronide and the diglucuronide.
5. 4 PBGs bind to form HMB: 4 PBG [cytosol] [cytosol] + H2O [cytosol] [cytosol] => HMBL [cytosol] [cytosol] + 4 NH3 [cytosol] [cytosol]
   catalyst: Porphobilinogen deaminase (dipyrromethane cofactor) [cytosol] [cytosol]
   Reactome REACT_9446, GO:0004418, PMID 7354069, PMID 12773194
   Cytosolic porphobilinogen deaminase catalyzes the polymerization of four molecules of porphobilinogen (PBG) to generate hydroxymethylbilane (HMB), an unstable tetrapyrrole. This reaction is the first step in the formation of the tetrapyrrole macrocycle. Two isoforms of porphobilinogen deaminase are generated by alternative splicing, one expresssed in erythroid tissues and one ubiquitously expressed in the body. Deficiencies of both forms of PBG deaminase are associated with acute intermittent porphyria.
6. UROD decarboxylates URO1 to COPRO1: URO1 [cytosol] [cytosol] => COPRO1 [cytosol] [cytosol] + 4 CO2 [cytosol] [cytosol]
   catalyst: UROD homodimer [cytosol] [cytosol]
   Reactome REACT_9436, GO:0004853, PMID 8644733, PMID 6822570
   Cytosolic uroporphyrinogen decarboxylase (UROD) catalyzes the sequential removal of four carboxylic groups from the acetic acid side chains of uroporphyrinogen I (URO1) to form coproporphyrinogen I (COPRO1). UROD catalyzes this reaction less efficiently than the decarboxylation of uroporphyrinogen III (de Verneuil et al. 1983).
7. ALAD condenses 2 dALAs to form PBG: 2 dALA [cytosol] [cytosol] => PBG [cytosol] [cytosol] + 2 H2O [cytosol] [cytosol]
   catalyst: ALAD homooctamer (Zinc cofactor) [cytosol] [cytosol]
   GO:0004655, Reactome REACT_9430, PMID 10706561, PMID 11032841
   5Aminolevulinic acid dehydratase (ALAD aka porphobilinogen synthase, PBGS), catalyzes the asymmetric condensation of two molecules of ALA to form porphobilinogen (PBG). The substrate that becomes the acetyl side chaincontaining half of PBG is called Aside ALA; the half that becomes the propionyl side chains and the pyrrole nitrogen is called PALA (Jaffe 2004). PBG is the first pyrrole formed, the precursor to all tetrapyrrole pigments such as heme and chlorophyll. There are at least eight bonds that are made or broken during this reaction. The active form of the ALAD enzyme is an octamer complexed with eight Zn2+ ions, four that are strongly bound and four that are weakly bound. The four weakly bound ones are dispensible for enzyme activity in vitro (Bevan et al. 1980; Mitchell et al. 2001
8. Bilirubin translocates from the cytosol to the ER lumen: BIL [cytosol] [cytosol] => BIL [endoplasmic reticulum lumen] [endoplasmic reticulum lumen]
   Reactome REACT_22403
   The enzyme which catalyzes the conjugation of bilirubin (UGT1A1) is found in the ER. Bilirubin translocates here to be eliminated from the body.
9. Mitochondrial intermembrane PRIN9 translocates to mitochondrial matrix: PRIN9 [mitochondrial intermembrane space] [mitochondrial intermembrane space] => PRIN9 [mitochondrial matrix] [mitochondrial matrix]
   Reactome REACT_9393
   Protoporphyrin IX (PRIN9) is transported into the mitochondrial matrix where it becomes available for the last step in the heme biosynthetic pathway. The transporter that mediates this event is unknown.
10. HMBL spontaneously transforms to URO1: HMBL [cytosol] [cytosol] => H2O [cytosol] [cytosol] + URO1 [cytosol] [cytosol]
   Reactome REACT_9408, PMID 3805019
   Hydroxymethybilane (HMBL) can spontaneously cyclize and rearrange to form uroporphyrinogen I (URO1).
11. Mitochondrial dALA translocates to cytosol: dALA [mitochondrial matrix] [mitochondrial matrix] => dALA [cytosol] [cytosol]
   Reactome REACT_9454
   5aminolevulinate is transported from the mitochondrial matrix to the cytosol. The transporter that enables it to cross the inner mitochondrial membrane is unknown.
12. UROS transforms HMB to URO3: HMBL [cytosol] [cytosol] => URO3 [cytosol] [cytosol] + H2O [cytosol] [cytosol]
   catalyst: UROS [cytosol] [cytosol]
   Reactome REACT_9526, GO:0004852, PMID 7592565, PMID 3805019
   Cytosolic uroporphyrinogen III synthase (URO3S) catalyzes the conversion of HMB (hydroxymethylbilane) to uroporphyrinogen III, a reaction involving ring closure and intramolecular rearrangement. Uroporphyrinogen III represents a branch point for the pathways leading to formation of heme, chlorophyll and corrins. HMB is rapidly converted from a linear tetrapyrrole to the cyclic form. Deficiencies of URO3S in vivo are associated with congenital erythropoietic porphyria.
13. ALAD binds to Pb2+: ALAD homooctamer (Zinc cofactor) [cytosol] [cytosol] + 4 Pb2+ [cytosol] [cytosol] => ALAD homooctamer (Pb and Zn bound) [cytosol] [cytosol] + 4 Zn2+ [cytosol] [cytosol]
   Reactome REACT_9437, PMID 11032836
   Lead binds to ALAD enzyme displacing half the zinc ions essential for its catalytic activity and inactivating it. Lead is a major environmental toxin and this enzyme is one of its principal molecular targets (Jaffe et al. 2001).
14. bilirubin + UDP-glucuronic acid => bilirubin monoglucuronide + UDP: BIL [endoplasmic reticulum lumen] [endoplasmic reticulum lumen] + UDP-GCU [endoplasmic reticulum lumen] [endoplasmic reticulum lumen] => BMG [endoplasmic reticulum lumen] [endoplasmic reticulum lumen] + UDP [endoplasmic reticulum lumen] [endoplasmic reticulum lumen]
   catalyst: UGT1A1 [endoplasmic reticulum membrane] [endoplasmic reticulum membrane]
   Reactome REACT_22274, GO:0015020, GO:0006789, PMID 3082969, PMID 8027054
   Bilirubin is a breakdown product of heme, causing death if allowed to accumulate in the blood. It is highly lipophilic and thus requires conjugation to become more water soluble to aid excretion. UGT1A1 is the only enzyme that converts bilirubin to either a monoglucuronide or diglucuronide. Mutations of the UGT1A1 gene cause complete loss or partial activity for bilirubin glucuronidation.
15. CPO transforms COPRO3 to PPGEN9: COPRO3 [mitochondrial intermembrane space] [mitochondrial intermembrane space] + 2 O2 [mitochondrial intermembrane space] [mitochondrial intermembrane space] => PPGEN9 [mitochondrial intermembrane space] [mitochondrial intermembrane space] + 2 H2O2 [mitochondrial intermembrane space] [mitochondrial intermembrane space] + 2 CO2 [mitochondrial intermembrane space] [mitochondrial intermembrane space]
   catalyst: CPO homodimer [mitochondrial intermembrane space] [mitochondrial intermembrane space]
   Reactome REACT_9421, GO:0004109, PMID 16176984, PMID 666752, PMID 16258391
   O2dependent coproporpyrinogen oxidase (CPO) catalyzes the conversion of coproporphyrinogen III (COPRO3) to protoporphyrinogen IX (PPGEN9). The localization of the human enzyme to the mitochondrial intermembrane space is inferred from studies of the homologous rat enzyme (Elder and Evans 1978). The human enzyme functions as a homodimer (Lee et al. 2005). Enzyme deficiency is associated with hereditary coproporphyria in vivo.
16. PPO oxidises PPGEN9 to PRIN9: PPGEN9 [mitochondrial intermembrane space] [mitochondrial intermembrane space] + 3 O2 [mitochondrial intermembrane space] [mitochondrial intermembrane space] => PRIN9 [mitochondrial intermembrane space] [mitochondrial intermembrane space] + 3 H2O2 [mitochondrial intermembrane space] [mitochondrial intermembrane space]
   catalyst: PPO homodimer (FAD cofactor) [mitochondrial intermembrane space] [mitochondrial intermembrane space]
   Reactome REACT_9418, GO:0004729, PMID 8771201
   Six electrons are oxidized in protophorphyrinogen IX (PPGEN9) to form the planar macrocycle protoporphyrin IX (PRIN9). This reaction is performed by the enzyme protoporphyrinogen oxidase (PPO). PPO functions as a homodimer containing one noncovalentlybound FAD. The protein resides on the outer surface of the inner mitochondrial membrane. PPO deficiency is associated with variegate porphyria in vivo.
17. FECH binds Fe2+ to PRIN9 to form heme: PRIN9 [mitochondrial matrix] [mitochondrial matrix] + Fe2+ [mitochondrial matrix] [mitochondrial matrix] => heme [mitochondrial matrix] [mitochondrial matrix] + 2 H+ [mitochondrial matrix] [mitochondrial matrix]
   catalyst: FECH homodimer (2Fe-2S cluster) [mitochondrial matrix] [mitochondrial matrix]
   Reactome REACT_9461, GO:0004325, PMID 11175906
   Ferrochelatase (FECH) catalyzes the insertion of ferrous iron into protoporphyrin IX (PRIN9) to form heme. FECH is localized on the matrix surface of the inner mitochondrial membrane and this reaction takes place within the mitochondrial matrix. The enzyme functions as a homodimer with each monomer containing a nitric oxidesensitive 2Fe2S cluster. Enzyme deficiency is associated with erythropoietic protoporphyria in vivo, and inhibition of ferrochelatase activity is a clinically important consequence of lead poisoning (Piomelli et al. 1987).
18. Cytosolic COPRO3 translocates to mitochondrial intermembrane space: COPRO3 [cytosol] [cytosol] => COPRO3 [mitochondrial intermembrane space] [mitochondrial intermembrane space]
   Reactome REACT_9945
   Coproporpyrinogen III (COPRO3) enters the mitochondrial intermembrane space from the cytosol. It is not known whether this process is facilitated by a transporter.
19. Biliverdin is reduced to bilirubin: BV [cytosol] [cytosol] + NADPH [cytosol] [cytosol] => BIL [cytosol] [cytosol] + NADP+ [cytosol] [cytosol]
   catalyst: Biliverdin reductase [cytosol] [cytosol]
   Reactome REACT_22177, GO:0004074
   Bilirubin is the breakdown product of heme, causing death if allowed to accumulate in the blood. It is highly lipophilic thus requires conjugation to become more water soluble to aid excretion.